EC 1.13.11.65: carotenoid isomerooxygenase (BRENDA)
Reaction: zeaxanthin + O2 = (3R)-11-cis-3-hydroxyretinal + (3R)-all-trans-3-hydroxyretinal
Class: Oxidoreductases > Acting on single donors with incorporation of molecular oxygen (oxygenases) > With incorporation of two atoms of oxygen
Synonyms: carotenoid cleavage oxygenase, CCO, CSO2, NinaB, ppsir_15490, Rv0654, sala_1698, SIR-1
MetaCyc pathways: 11-cis-3-hydroxyretinal biosynthesis

Protein:
- Plesiocystis pacifica SIR-1 [Hoffmann 2012]
- Cseg_1740 (D5VGA0); Caulobacter segnis, Caulobacter segnis ATCC 21756 [Yao 2020]
- ninaB (A8Y9I2); Galleria mellonella [Oberhauser 2008]
- ninaB (Q9VFS2); Drosophila melanogaster [Oberhauser 2008, Voolstra 2010]
- Rv0654 (P9WPR5); Mycobacterium tuberculosis, Mycobacterium tuberculosis H37Rv [Scherzinger 2010]
- Sala_1698 (Q1GSG1); Sphingopyxis alaskensis [Hoffmann 2012, Poliakov 2020]

Natural substrates and products:
- 4-vinylguaiacol + O2 -> vanillin; Caulobacter segnis, Caulobacter segnis ATCC 21756 [Yao 2020]
- zeaxanthin + O2 -> (3R)-11-cis-3-hydroxyretinal + (3R)-all-trans-3-hydroxyretinal; Sphingopyxis alaskensis [Poliakov 2020]

Substrates and products:
- enzyme carotenoid cleavage requires the presence of either hydroxy or keto groups; Plesiocystis pacifica SIR-1 [Hoffmann 2012]
- enzyme cleaves acyclic and monocyclic substrates; Sphingopyxis alaskensis [Hoffmann 2012]
- enzyme cleaves the central C15-C15' and an excentric double bond at the C13-C14 position, leading to retinal (C20), beta-apo-14'-carotenal (C22) and beta-apo-13-carotenone (C18) from beta-carotene, as well as the corresponding hydroxylated products from zeaxanthin and lutein. Enzyme also cleaves 3,3'-dihydroxy-isorenieratene representing aromatic carotenoids synthesized by other mycobacteria. The preference for each of the cleavage positions is determined by the hydroxylation and the nature of the ionone ring. Incubation of apocarotenoids shorter than beta-apo-10'-carotenal reveals only weak activity, substrates with a shorter chain length are not converted; Mycobacterium tuberculosis [Scherzinger 2010]
- enzyme combines isomerase and isomerooxygenase activity in a single polypeptide; Drosophila melanogaster, Galleria mellonella [Oberhauser 2008]
- no substrates: resveratrol, cholecalciferol, phylloquinone and alpha-tocopherol; Mycobacterium tuberculosis [Scherzinger 2010]
- 3-hydroxy-beta-apo-10'-carotenal + O2 -> 3-hydroxy-beta-apo-13-carotenone + 3-hydroxy-beta-apo-15-carotenal (product: plus a minor product presumably representing 3-hydroxy-beta-apo-11-carotenal); Mycobacterium tuberculosis [Scherzinger 2010]
- 3-hydroxy-beta-apo-8'-carotenal + O2 -> ?; Mycobacterium tuberculosis [Scherzinger 2010]
- alpha-carotene + O2 -> ?; Galleria mellonella [Oberhauser 2008]
- apo-8'-carotenal + O2 -> ?; Sphingopyxis alaskensis [Poliakov 2020]
- apo-8'-carotenal + O2 -> ? (product: cleavage at the 9'/10'- and 11'/12'-double bond); Plesiocystis pacifica SIR-1, Sphingopyxis alaskensis [Hoffmann 2012]
- astaxanthin + O2 -> ? (product: single cleavage site at the 13'/14' double bond); Plesiocystis pacifica SIR-1 [Hoffmann 2012]
- beta,beta-carotene + O2 -> all-trans-retinal + 11-cis-retinal; Drosophila melanogaster [Oberhauser 2008]
- beta,beta-carotene + O2 -> all-trans-retinal + 11-cis-retinal (product: enzyme catalyzes the production of 11-cis-retinal and all-trans-retinal, i.e. cleavage at the 15,15' double bond. The 11-cis-retinal product maybe thermally converted either into the all-trans or the 13-cis stereoisomer in the aqueous test solution); Galleria mellonella [Oberhauser 2008]
- beta-apo-10'-carotenal + O2 -> beta-apo-13-carotenone (product: plus minor amounts of beta-apo-15-carotenal); Mycobacterium tuberculosis [Scherzinger 2010]
- beta-apo-8'-carotenal + O2 -> beta-apo-13-carotenone + retinal; Mycobacterium tuberculosis [Scherzinger 2010]
- beta-carotene + O2 -> retinal + beta-apo-14'-carotenal + beta-apo-13-carotenone; Mycobacterium tuberculosis [Scherzinger 2010]
- canthaxanthin + O2 -> ? (product: two cleavage sites at the 11'/12' or 13'/14' double bond); Plesiocystis pacifica SIR-1 [Hoffmann 2012]
- cryptoxanthin + O2 -> 11-cis-3-hydroxyretinal + 11-cis-retinal (product: 11-cis-3-hydroxyretinal and 11-cis-retinal exist in a molar ratio of 8:1, indicating that the enzyme preferentially isomerizes the half site of cryptoxanthin with the hydroxylated beta-ionone ring); Galleria mellonella [Oberhauser 2008]
- decaprenoxanthin + O2 -> ?; Plesiocystis pacifica SIR-1 [Hoffmann 2012]
- dihydroxylycopene + O2 -> ?; Sphingopyxis alaskensis [Poliakov 2020]
- dihydroxylycopene + O2 -> ? (i.e. 1,2,1',2'-tetrahydro-psi,psi-carotene-1,1'-diol); Plesiocystis pacifica SIR-1, Sphingopyxis alaskensis [Hoffmann 2012]
- hydroxylycopene + O2 -> ?; Sphingopyxis alaskensis [Poliakov 2020]
- hydroxylycopene + O2 -> ? (i.e. 1,2-dihydro-psi,psi-carotene-1-ol); Plesiocystis pacifica SIR-1, Sphingopyxis alaskensis [Hoffmann 2012]
- lutein + O2 -> ?; Galleria mellonella, Mycobacterium tuberculosis [Oberhauser 2008, Scherzinger 2010]
- lycopene + O2 -> ?; Sphingopyxis alaskensis [Hoffmann 2012, Poliakov 2020]
- nostoxanthin + O2 -> ? (product: two cleavage sites at the 11'/12' or 13'/14' double bond); Plesiocystis pacifica SIR-1 [Hoffmann 2012]
- sarcinaxanthin + O2 -> ?; Plesiocystis pacifica SIR-1 [Hoffmann 2012]
- sarprenoxanthin + O2 -> ?; Plesiocystis pacifica SIR-1 [Hoffmann 2012]
- zeaxanthin + O2 -> (3R)-11-cis-3-hydroxyretinal + (3R)-all-trans-3-hydroxyretinal (product: beta-carotene is first converted to zeaxanthin and then cleaved by the enzmye to directly yield 3-hydroxy-retinal); Drosophila melanogaster [Voolstra 2010]
- zeaxanthin + O2 -> (3R)-all-trans-3-hydroxyretinal + (3R)-11-cis-3-hydroxyretinal; Galleria mellonella [Oberhauser 2008]
- zeaxanthin + O2 -> ?; Mycobacterium tuberculosis [Scherzinger 2010]
- zeaxanthin + O2 -> ? (product: two cleavage sites at the 11'/12' or 13'/14' double bond); Plesiocystis pacifica SIR-1 [Hoffmann 2012]

Metals and ions:
- Fe2+ (0.6 mM used in assay conditions); Caulobacter segnis [Yao 2020]

Activators (+):
- glycerol (10% (v/v) glycerol slightly (1.2fold) stimulates vanillin production); Caulobacter segnis [Yao 2020]

Inhibitors (-):
- Triton X-100 (0.1% (v/v) Triton X-100 significantly inhibits vanillin production (to less than 40%)); Caulobacter segnis [Yao 2020]

KM:
- 0.0041 mM for beta-apo-8'-carotenal (pH 7.8, 28°C); Mycobacterium tuberculosis [Scherzinger 2010]
- 0.0104 mM for beta,beta-carotene (pH 6.8, 20°C); Galleria mellonella [Oberhauser 2008]
- 0.0219 mM for 3-hydroxy-beta-apo-8'-carotenal (pH 7.8, 28°C); Mycobacterium tuberculosis [Scherzinger 2010]
- 0.0221 mM for alpha-carotene (pH 6.8, 20°C); Galleria mellonella [Oberhauser 2008]
- 0.0294 mM for beta-apo-10'-carotenal (pH 7.8, 28°C); Mycobacterium tuberculosis [Scherzinger 2010]
- 0.0438 mM for 3-hydroxy-beta-apo-10'-carotenal (pH 7.8, 28°C); Mycobacterium tuberculosis [Scherzinger 2010]
- 0.1229 mM for apo-8'-carotenal (pH 7.4, 25°C); Plesiocystis pacifica SIR-1, Sphingopyxis alaskensis [Hoffmann 2012]

kcat:
- 0.0082 s-1 for alpha-carotene (pH 6.8, 20°C); Galleria mellonella [Oberhauser 2008]
- 0.0087 s-1 for beta,beta-carotene (pH 6.8, 20°C); Galleria mellonella [Oberhauser 2008]
- 1308 s-1 for 3-hydroxy-beta-apo-8'-carotenal (pH 7.8, 28°C); Mycobacterium tuberculosis [Scherzinger 2010]
- 392.7 s-1 for beta-apo-8'-carotenal (pH 7.8, 28°C); Mycobacterium tuberculosis [Scherzinger 2010]
- 4.9 s-1 for apo-8'-carotenal (pH 7.4, 25°C); Plesiocystis pacifica SIR-1, Sphingopyxis alaskensis [Hoffmann 2012]
- 561.7 s-1 for beta-apo-10'-carotenal (pH 7.8, 28°C); Mycobacterium tuberculosis [Scherzinger 2010]
- 764.3 s-1 for 3-hydroxy-beta-apo-10'-carotenal (pH 7.8, 28°C); Mycobacterium tuberculosis [Scherzinger 2010]

Function:
- physiological function (mutants show no photophobic behavior indicating that NinaB is essential for larval light perception. Enzyme expression and chromophore production is governed by eyeless and so, major control genes for eye development); Drosophila melanogaster [Voolstra 2010]

Expression:
- up-regulated (gene expression is eye-dependent and is activated as a downstream target of the eyeless/pax6 and sine oculis master control genes for eye development); Drosophila melanogaster [Voolstra 2010]

Source tissue:
- eye (gene expression is eye-dependent and is activated as adownstream target of the eyeless/pax6 and sine oculis master control genes for eye development); Drosophila melanogaster [Voolstra 2010]

Variants:
- A49P (the catalytic efficiency of the mutant is 1.6fold that of the wild type enzyme. The mutant exhibits better thermostability than that of wild type. Under temperatures lower than 30°C, mutant A49P retains almost all the activities within the shorter incubation time (less than 5 h). The mutant also shows better performance even at 35°C); Caulobacter segnis [Yao 2020]
- I234A (the mutant shows strongly decreased catalytic efficiency compared to the wild type enzyme); Caulobacter segnis [Yao 2020]
- Q390A (the catalytic efficiency of the mutant is 1.64fold that of the wild type enzyme. The mutant exhibits better thermostability than that of wild type); Caulobacter segnis [Yao 2020]

Subunits:
- x * 55000, SDS-PAGE; Caulobacter segnis [Yao 2020]

pH optimum:
- 7.5; Caulobacter segnis [Yao 2020]

pH range:
- 6-10 (more than 80% activity between pH 6.0 and 10.0. Less than 10% of the maximum activity is retained when the pH is lower than 6.0); Caulobacter segnis [Yao 2020]

Temperature optimum:
- 10-15 °C; Caulobacter segnis [Yao 2020]

Temperature range:
- 5-30 °C (more than 80% activity between 5 and 30°C. Less than 10% of the maximum activity is retained when the temperature is higher than 30°C); Caulobacter segnis [Yao 2020]

Thermal stability:
- 15-35 °C (the enzyme retains about 70-90% activity after approximately 3 h at 15-23°C. At 30°C, the enzyme maintains about 50% activity after 3 h incubation. The enzyme is inactivated after about 3 h at 35°C); Caulobacter segnis [Yao 2020]

Cloning:
- expressed in Escherichia coli T7 Express cells; Caulobacter segnis [Yao 2020]
- expression in Escherichia coli; Drosophila melanogaster, Galleria mellonella, Mycobacterium tuberculosis, Plesiocystis pacifica SIR-1, Sphingopyxis alaskensis [Oberhauser 2008, Scherzinger 2010, Hoffmann 2012]

Purification:
- Ni-NTA column chromatography and Superdex 200 gel filtration; Caulobacter segnis [Yao 2020]

Names used:
- carotenoid cleavage oxygenase; Mycobacterium tuberculosis, Caulobacter segnis, Sphingopyxis alaskensis [Scherzinger 2010, Yao 2020, Poliakov 2020]
- CCO; Mycobacterium tuberculosis, Sphingopyxis alaskensis [Scherzinger 2010, Poliakov 2020]
- CSO2; Caulobacter segnis [Yao 2020]
- NinaB; Drosophila melanogaster, Galleria mellonella [Oberhauser 2008, Voolstra 2010]
- ppsir_15490; Plesiocystis pacifica SIR-1 [Hoffmann 2012]
- Rv0654; Mycobacterium tuberculosis [Scherzinger 2010]
- Rv0654 (gene locus); Mycobacterium tuberculosis [Scherzinger 2010]
- sala_1698; Sphingopyxis alaskensis [Hoffmann 2012, Poliakov 2020]
- SIR-1; Plesiocystis pacifica SIR-1 [Hoffmann 2012]

References:
[Oberhauser 2008] Oberhauser, V.; Voolstra, O.; Bangert, A.; von Lintig, J.; Vogt, K. NinaB combines carotenoid oxygenase and retinoid isomerase activity in a single polypeptide (2008), Proc. Natl. Acad. Sci. USA, 105, 19000-19005.
[Scherzinger 2010] Scherzinger, D.; Scheffer, E.; Bar, C.; Ernst, H.; Al-Babili, S. The Mycobacterium tuberculosis ORF Rv0654 encodes a carotenoid oxygenase mediating central and excentric cleavage of conventional and aromatic carotenoids (2010), FEBS J., 277, 4662-4673.
[Voolstra 2010] Voolstra, O.; Oberhauser, V.; Sumser, E.; Meyer, N.E.; Maguire, M.E.; Huber, A.; von Lintig, J. NinaB is essential for Drosophila vision but induces retinal degeneration in opsin-deficient photoreceptors (2010), J. Biol. Chem., 285, 2130-2139.
[Hoffmann 2012] Hoffmann, J.; Bona-Lovasz, J.; Beuttler, H.; Altenbuchner, J. In vivo and in vitro studies on the carotenoid cleavage oxygenases from Sphingopyxis alaskensis RB2256 and Plesiocystis pacifica SIR-1 revealed their substrate specificities and non-retinal-forming cleavage activities (2012), FEBS J., 279, 3911-3924.
[Yao 2020] Yao, X.; Lv, Y.; Yu, H.; Cao, H.; Wang, L.; Wen, B.; Gu, T.; Wang, F.; Sun, L.; Xin, F. Site-directed mutagenesis of coenzyme-independent carotenoid oxygenase CSO2 to enhance the enzymatic synthesis of vanillin (2020), Appl. Microbiol. Biotechnol., 104, 3897-3907 .
[Poliakov 2020] Poliakov, E.; Uppal, S.; Rogozin, I.B.; Gentleman, S.; Redmond, T.M. Evolutionary aspects and enzymology of metazoan carotenoid cleavage oxygenases (2020), Biochim. Biophys. Acta Mol. Cell Biol. Lipids, 1865, 158665 .